Organism: Homo sapiens
Location: Membrane; Multi-pass membrane protein (Potential)
General function: Involved in bile acid:sodium symporter activity
Specific function: Transports sulfoconjugated steroid hormones, as well as taurolithocholic acid-3-sulfate and sulfoconjugated pyrenes in a sodium-dependent manner
Domains: SBF (PF01758)

Associated metabolites
Sodium

Gene Ontology
Component: cell part; membrane
Function: organic acid transmembrane transporter activity; transmembrane transporter activity; substrate-specific transmembrane transporter activity; bile acid:sodium symporter activity; organic acid:sodium symporter activity; transporter activity
Process: cation transport; ion transport; transport; establishment of localization; monovalent inorganic cation transport; sodium ion transport

References
PMID 15489334, PMID 17491011

Protein: Solute carrier family 10 member 6 (gene SLC10A6, UniProt Q3KNW5, HMDBP09095, locus 4q21.3); also called Sodium-dependent organic anion transporter